LRSAM1 (leucine rich repeat and sterile alpha motif containing 1)
Signalling relations curated in SPIKE. Organism: Homo sapiens.

- Interacts with: ZMYND10 (Y2H) [PMID 19549727]; RXRG (IP) [PMID 16169070, 16713569]; NINL (Y2H) [PMID 16169070]; UBE2D1 (Y2H) [PMID 19549727]; UBE2D2 (Y2H) [PMID 19549727]; UBE2D3 (Y2H) [PMID 19549727]; UBE2E1 (Y2H) [PMID 19549727]; MGAT4B (IP) [PMID 16169070, 16713569]; PHF23 (Y2H) [PMID 16169070, 17145710]; GRIK2 (Y2H) [PMID 16169070]; TNFRSF10C (IP) [PMID 16169070, 16713569]; UBE2J1 (Y2H) [PMID 19690564]; UEVLD (Y2H) [PMID 19549727]; KLC1 (IP) [PMID 16169070, 16713569]; DICER1 (Y2H) [PMID 16169070]; ATXN1 (IP) [PMID 16713569]; IKBKE (IP) [PMID 17353931]; EIF6 (IP) [PMID 17353931]; GRIK5 (IP) [PMID 16169070, 16713569]; TSG101 (IP) [PMID 16189514, 16713569]; GABARAPL2 (IP) [PMID 16169070, 16713569]; TRAF6 (IP) [PMID 17353931]; MYL2 (IP) [PMID 16169070, 16713569]; MUTYH (IP) [PMID 16169070, 16713569]; GPR108 (IP) [PMID 16169070, 16713569]
- Interacts with: UBE2D4 (Y2H) [PMID 19549727]